Automatic matches of the figure's words to Homo sapiens gene names (unchecked): NRK, NNMT, NAPRT, CD38, PARP1

Caption: Pathways modulating NAD+ levels in mammals. NAD+ can be synthesized either via salvage pathways from precursors such as niacin (nicotinic acid), nicotinamide (NAM), and nicotinamide riboside (NR) or de novo from tryptophan (Trp). In the first step of the Preiss-Handler pathway, niacin is converted into NA mononucleotide (NAMN) by nicotinate phosphoribosyltransferase (NAPRT). NAM mononucleotide adenylyltransferase (NMNAT) uses NAMN to generate NA adenine dinucleotide (NAAD), which gets converted into NAD+ by NAD synthetase (NADS). NAD+synthesis from NAM and NR comprises their conversion into NAM mononucleotide (NMN) by NAM phosphoribosyltransferase (NAMPT) and NAM riboside kinase (NRK), respectively, and the subsequent conversion of NMN into NAD+ by NMNAT. NMN can also be recycled back into NR by CD73. The de novo NAD+synthesis pathway from Trp consists of eight steps and merges with the Preiss-Handler pathway. Pathways that reduce NAD+ availability include the conversion of NAM into methylnicotinamide (MNA) by N-methyltransferase (NNMT) and NAD+ consumption by enzymes including the sirtuins, CD38, and PARP1.
Paper: Niacin: an old lipid drug in a new NAD+ dress. Mario Romani, et al. J Lipid Res. 2019 Apr;60(4):741-746. PMC6446705, F2
Pathway figure: Pathways modulating NAD+ levels in mammals
